OptFlux repository model iTZ479: Galactose metabolism
Organism: Thermotoga maritima MSB8
7 reactions and 7 genes.

1. galactokinase
   ATP + D-Galactose -> ADP + alpha-D-Galactose 1-phosphate + H+  (cytoplasm)
   Genes: TM_1190

2. galactose-1-phosphate uridylyltransferase, EC 2.7.7.10, 2.7.7.64
   alpha-D-Galactose 1-phosphate + H+ + UTP <-> Diphosphate + UDPgalactose  (cytoplasm)
   Genes: TM_1191 or TM_0896 or TM_1191 or TM_0896

3. UDPglucose 4-epimerase, EC 5.1.3.2
   UDPglucose <-> UDPgalactose  (cytoplasm)
   Genes: TM_0509

4. UTP-glucose-1-phosphate uridylyltransferase
   D-Glucose 1-phosphate + H+ + UTP <-> Diphosphate + UDPglucose  (cytoplasm)
   Genes: TM_0862

5. UDPglucose 6-dehydrogenase, EC 1.1.1.22
   H2O + 2 NAD+ + UDPglucose -> 3 H+ + 2 NADH + UDP-D-glucuronate  (cytoplasm)
   Genes: TM_0583

6. glucuronosyltransferase (tryptophanyl)
   L-Tryptophan + UDP-D-glucuronate <-> tryptophanyl-beta-D-glucuronide + UDP  (cytoplasm)

7. beta-glucuronidase (tryptophanyl)
   H2O + tryptophanyl-beta-D-glucuronide -> D-Glucuronate + H+ + L-Tryptophan  (cytoplasm)
   Genes: TM_1062